Curated chemical-gene interactions, Comparative Toxicogenomics Database
Organism: Gallus gallus

Interactions in context:
- LTF protein binds to the compound (PMID 16301797)

Compound: Aluminum (MeSH D000535)
